# FANCF
Type: protein
Organism: Homo sapiens
Identifier: Q9NPI8
Protein name: Fanconi anemia group F protein

Curated causal relations that act on it:
1. FANCM (Fanconi anemia group M protein) up-regulates FANCF by binding.
  Evidence (PMID 20064461; Homo sapiens): Protein interaction motifs in fancm, designated mm1 and mm2, were identified. Mm1 interacts with the fa core complex by binding to fancf, whereas mm2 interacts with rm1 and topoisomerase iiialpha, components of the bs complex.